# GRM3 protein (gene GRM3, UniProt A5D7D8, BMDBP02549)

Organism: Bos taurus
Type: enzyme
General function: Amino acid transport and metabolism

## Associated metabolites
D-Glutamic acid